MNXR163705: 1-palmitoyl-2-acyl-sn-glycero-3-phosphocholine:deacyl-lipid-IVA palmitoyltransferase

Reaction: 2-Acyl-sn-glycero-3-phosphocholine (MNXM1108088) + Deacyl-lipid IVB (MNXM814710) = a 1-hexadecanoyl-2-acyl-sn-glycero-3-phosphocholine (MNXM727588) + Deacyl-lipid IVA (MNXM814711)
Not balanced or not checked.
Compounds:
- 2-Acyl-sn-glycero-3-phosphocholine (MNXM1108088; keggC:C04233), C9H20NO7P*, charge 1, SMILES [*]C(=O)O[C@H](CO)COP(=O)(O)OCC[N+](C)(C)C
- Deacyl-lipid IVB (MNXM814710; keggC:C21983), C70H134N2O22P2, charge 0, SMILES CCCCCCCCCCCCCCCC(=O)O[C@H](CCCCCCCCCCC)CC(=O)N[C@H]1[C@@H](OP(=O)(O)O)O[C@H](CO[C@@H]2O[C@H](CO)[C@@H](OP(=O)(O)O)[C@H](OC(=O)C[C@H](O)CCCCCCCCCCC)[C@H]2NC(=O)C[C@H](O)CCCCCCCCCCC)[C@@H](O)[C@@H]1O
- a 1-hexadecanoyl-2-acyl-sn-glycero-3-phosphocholine (MNXM727588; chebi:77369), C25H49NO8P*, charge 0, SMILES [*]C(=O)O[C@H](COC(=O)CCCCCCCCCCCCCCC)COP(=O)([O-])OCC[N+](C)(C)C
- Deacyl-lipid IVA (MNXM814711; keggC:C21984), C54H104N2O21P2, charge 0, SMILES CCCCCCCCCCC[C@@H](O)CC(=O)N[C@H]1[C@@H](OP(=O)(O)O)O[C@H](CO[C@@H]2O[C@H](CO)[C@@H](OP(=O)(O)O)[C@H](OC(=O)C[C@H](O)CCCCCCCCCCC)[C@H]2NC(=O)C[C@H](O)CCCCCCCCCCC)[C@@H](O)[C@@H]1O
EC numbers: 2.3.1.251 (lipid IVA palmitoyltransferase)

The same reaction in each source database:
- KEGG R12200 (1-palmitoyl-2-acyl-sn-glycero-3-phosphocholine:deacyl-lipid-IVA palmitoyltransferase): Palmitoylphosphatidylcholine + Deacyl-lipid IVA <=> 2-Acyl-sn-glycero-3-phosphocholine + Deacyl-lipid IVB
